A mathematical model

Component total_concs
  values: mostot = 0.003 micromolar, e1tot = 0.0003 micromolar, e2tot = 0.0003 micromolar, mektot = 1.2 micromolar, mekpasetot = 0.0003 micromolar, mapktot = 1.2 micromolar, mapkpasetot = 0.12 micromolar
Component rate_constants
  values: a1 = 1000 second order rate constant units, a2 = 1000 second order rate constant units, a3 = 1000 second order rate constant units, a4 = 1000 second order rate constant units, a5 = 1000 second order rate constant units, a6 = 1000 second order rate constant units, a7 = 1000 second order rate constant units, a8 = 1000 second order rate constant units, a9 = 1000 second order rate constant units, a10 = 1000 second order rate constant units, d1 = 150 first order rate constant units, d2 = 150 first order rate constant units, d3 = 150 first order rate constant units, d4 = 150 first order rate constant units, d5 = 150 first order rate constant units, d6 = 150 first order rate constant units, d7 = 150 first order rate constant units, d8 = 150 first order rate constant units, d9 = 150 first order rate constant units, d10 = 150 first order rate constant units, k1 = 150 first order rate constant units, k2 = 150 first order rate constant units, k3 = 150 first order rate constant units, k4 = 150 first order rate constant units, k5 = 150 first order rate constant units, k6 = 150 first order rate constant units, k7 = 150 first order rate constant units, k8 = 150 first order rate constant units, k9 = 150 first order rate constant units, k10 = 150 first order rate constant units
Component coefficients
  values: mos_1 = -1, e1_1 = -1, mose1_1 = 1, mose1_2 = -1, mosstar_2 = 1, e1_2 = 1, mose1_3 = -1, mosstar_3 = 1, e1_3 = 1, mosstar_4 = -1, e2_4 = -1, mose2_4 = 1, mose2_5 = -1, mos_5 = 1, e2_5 = 1, mosstare2_6 = -1, mosstar_6 = 1, e2_6 = 1, mek_7 = -1, mosstar_7 = -1, mekmosstar_7 = 1, mekmosstar_8 = -1, mekp_8 = 1, mosstar_8 = 1, mekmosstar_9 = -1, mekp_9 = 1, mosstar_9 = 1, mekp_10 = -1, mekpase_10 = -1, mekpmekpase_10 = 1, mekpmekpase_11 = -1, mek_11 = 1, mekpase_11 = 1, mekpmekpase_12 = -1, mek_12 = 1, mekpase_12 = 1, mekp_13 = -1, mosstar_13 = -1, mekpmosstar_13 = 1, mekpmosstar_14 = -1, mekpp_14 = 1, mosstar_14 = 1, mekpmosstar_15 = -1, mekpp_15 = 1, mosstar_15 = 1, mekpp_16 = -1, mekpase_16 = -1, mekppmekpase_16 = 1, mekppmekpase_17 = -1, mekp_17 = 1, mekpase_17 = 1, mekppmekpase_18 = -1, mekp_18 = 1, mekpase_18 = 1, mekpp_19 = -1, mapk_19 = -1, mekppmapk_19 = 1, mekppmapk_20 = -1, mekpp_20 = 1, mapkp_20 = 1, mekppmapk_21 = -1, mekpp_21 = 1, makp_21 = 1, mapkp_22 = -1, mapkpase_22 = -1, mapkpmapkpase_22 = 1, mapkpmapkpase_23 = -1, mapk_23 = 1, mapkpase_23 = 1, mapkpmapkpase_24 = -1, mapk_24 = 1, mapkpase_24 = 1, mapkp_25 = -1, mekpp_25 = -1, mapkpmekpp_25 = 1, mapkpmekpp_26 = -1, mapkpp_26 = 1, mekpp_26 = 1, mapkpmekpp_27 = -1, mapkpp_27 = 1, mekpp_27 = 1, mapkpp_28 = -1, mapkpase_28 = -1, mekppmapkpase_28 = 1, mekppmapkpase_29 = -1, mapkp_29 = 1, mapkpase_29 = 1, mekppmapkpase_30 = -1, mapkp_30 = 1, mapkpase_30 = 1
Component mos
  values: mos = 0.003 micromolar
  e_1 = e1tot - mose1
  d(mos)/dtime = (-a1) * (mostot - mosstar - mose1 - mosstare2 - mekmosstar - mekstarmosstar) * e_1 + d1 * mose1 + k2 * mosstare2
Component mose1
  values: mose1 = 0 micromolar
  d(mose1)/dtime = a1 * (mostot - mosstar - mose1 - mosstare2 - mekmosstar - mekstarmosstar) * (e1tot - mose1) - (d1 + k1) * mose1
Component mosstar
  values: mosstar = 0 micromolar
  e_2 = e2tot - mosstare2
  mek = mektot - mekstar - mekstarstar - mekstarmekpase - mekstarstarmekpase - mekmosstar - mekstarmosstar - mapkmekstarstar - mapkstarmekstarstar
  d(mosstar)/dtime = (-a2) * mosstar * e_2 + d2 * mosstare2 + k1 * mose1 + (k3 + d3) * mekmosstar - a3 * mosstar * mek + (k5 + d5) * mekstarmosstar - a5 * mekstar * mosstar
Component mosstare2
  values: mosstare2 = 0 micromolar
  d(mosstare2)/dtime = a2 * mosstar * (e2tot - mosstare2) - (d2 + k2) * mosstare2
Component mek
  values: mek = 1.2 micromolar
  d(mek)/dtime = (-a3) * (mektot - mekstar - mekstarstar - mekstarmekpase - mekstarstarmekpase - mekmosstar - mekstarmosstar - mapkmekstarstar - mapkstarmekstarstar) * mosstar + d3 * mekmosstar + k4 * mekstarmekpase
Component mekmosstar
  values: mekmosstar = 0 micromolar
  d(mekmosstar)/dtime = a3 * (mektot - mekstar - mekstarstar - mekstarmekpase - mekstarstarmekpase - mekmosstar - mekstarmosstar - mapkmekstarstar - mapkstarmekstarstar) * mosstar - (d3 + k3) * mekmosstar
Component mekstar
  values: mekstar = 0 micromolar
  mekpase = mekpasetot - mekstarmekpase - mekstarstarmekpase
  d(mekstar)/dtime = (-a4) * mekstar * mekpase + d4 * mekstarmekpase + k3 * mekmosstar + k6 * mekstarstarmekpase + d5 * mekstarmosstar - a5 * mekstar * mosstar
Component mekstarmekpase
  values: mekstarmekpase = 0 micromolar
  d(mekstarmekpase)/dtime = a4 * mekstar * (mekpasetot - mekstarmekpase - mekstarstarmekpase) - (d4 + k4) * mekstarmekpase
Component mekstarmosstar
  values: mekstarmosstar = 0 micromolar
  d(mekstarmosstar)/dtime = a5 * mekstar * mosstar - (d5 + k5) * mekstarmosstar
Component mekstarstar
  values: mekstarstar = 0 micromolar
  mapk = mapktot - mapkstar - mapkstarstar - mapkstarmapkpase - mapkstarstarmapkpase - mapkmekstarstar - mapkstarmekstarstar
  d(mekstarstar)/dtime = k5 * mekstarmosstar - a6 * mekstarstar * (mekpasetot - mekstarmekpase - mekstarstarmekpase) + d6 * mekstarstarmekpase - a7 * mekstarstar * mapk + (d7 + k7) * mapkmekstarstar + (d9 + k9) * mapkstarmekstarstar - a9 * mapkstar * mekstarstar
Component mekstarstarmekpase
  values: mekstarstarmekpase = 0 micromolar
  d(mekstarstarmekpase)/dtime = a6 * mekstarstar * (mekpasetot - mekstarmekpase - mekstarstarmekpase) - (d6 + k6) * mekstarstarmekpase
Component mapk
  values: mapk = 1.2 micromolar
  d(mapk)/dtime = (-a7) * (mapktot - mapkstar - mapkstarstar - mapkstarmapkpase - mapkstarstarmapkpase - mapkmekstarstar - mapkstarmekstarstar) * mekstarstar + d7 * mapkmekstarstar + k8 * mapkstarmapkpase
Component mapkmekstarstar
  values: mapkmekstarstar = 0 micromolar
  d(mapkmekstarstar)/dtime = a7 * (mapktot - mapkstar - mapkstarstar - mapkstarmapkpase - mapkstarstarmapkpase - mapkmekstarstar - mapkstarmekstarstar) * mekstarstar - (d7 + k7) * mapkmekstarstar
Component mapkstar
  values: mapkstar = 0 micromolar, mapkpase = 0.12 micromolar
  mapkpase = mapkpasetot - mapkstarmapkpase - mapkstarstarmapkpase
  d(mapkstar)/dtime = k7 * mapkmekstarstar - a8 * mapkstar * mapkpase + d8 * mapkstarmapkpase - a9 * mapkstar * mekstarstar + d9 * mapkstarmekstarstar + k10 * mapkstarstarmapkpase
Component mapkstarmekstarstar
  values: mapkstarmekstarstar = 0 micromolar
  d(mapkstarmekstarstar)/dtime = a9 * mapkstar * mekstarstar - (d9 + k9) * mapkstarmekstarstar
Component mapkstarstar
  values: mapkstarstar = 0 micromolar
  d(mapkstarstar)/dtime = (-a10) * mapkstarstar * (mapkpasetot - mapkstarmapkpase - mapkstarstarmapkpase) + d10 * mapkstarstarmapkpase + k9 * mapkstarmekstarstar
Component mapkstarmapkpase
  values: mapkstarmapkpase = 0 micromolar
  d(mapkstarmapkpase)/dtime = a8 * mapkstar * (mapkpasetot - mapkstarmapkpase - mapkstarstarmapkpase) - (d8 + k8) * mapkstarmapkpase
Component mapkstarstarmapkpase
  values: mapkstarstarmapkpase = 0 micromolar
  d(mapkstarstarmapkpase)/dtime = a10 * mapkstarstar * (mapkpasetot - mapkstarmapkpase - mapkstarstarmapkpase) - (d10 + k10) * mapkstarstarmapkpase

This is The Mitogen-Activated Protein Kinase (MAPK) Cascade (CellML model, repository MehranAG77/CellML_Model_Verification).

Publication: PMID 8816754

This CellML model runs in both OpenCell and COR to reproduce the results given by running the Mathematica description of the model (provided by the original model author) using the Mathematica NDSolve integration algorithm. The units have been checked and they are consistent.
ABSTRACT: The mitogen-activated protein kinase (MAPK) cascade is a highly conserved series of three protein kinases implicated in diverse biological processes. Here we demonstrate that the cascade arrangement has unexpected consequences for the dynamics of MAPK signaling. We solved the rate equations for the cascade numerically and found that MAPK is predicted to behave like a highly cooperative enzyme, even though it was not assumed that any of the enzymes in the cascade were regulated cooperatively. Measurements of MAPK activation in Xenopus oocyte extracts confirmed this prediction. The stimulus/response curve of the MAPK was found to be as steep as that of a cooperative enzyme with a Hill coefficient of 4-5, well in excess of that of the classical allosteric protein hemoglobin. The shape of the MAPK stimulus/ response curve may make the cascade particularly appropriate for mediating processes like mitogenesis, cell fate induction, and oocyte maturation, where a cell switches from one discrete state to another.
The original paper reference is cited below:
Ultrasensitivity in the mitogen-activated protein cascade, Chi-Ying F. Huang and James E. Ferrell, Jr., 1996, Proc. Natl. Acad. Sci. USA , 93, 10078-10083. PubMed ID: 8816754